# TNF receptor-associated factor 6
KEGG ortholog K03175
Symbol: TRAF6
EC: 2.3.2.27

## Pathways
- MAPK signaling pathway (map04010)
- MAPK signaling pathway - fly (map04013)
- NF-kappa B signaling pathway (map04064)
- Ubiquitin mediated proteolysis (map04120)
- Autophagy - animal (map04140)
- Endocytosis (map04144)
- Apoptosis - fly (map04214)
- Osteoclast differentiation (map04380)
- IgSF CAM signaling (map04517)
- Toll-like receptor signaling pathway (map04620)
- NOD-like receptor signaling pathway (map04621)
- RIG-I-like receptor signaling pathway (map04622)
- IL-17 signaling pathway (map04657)
- Neurotrophin signaling pathway (map04722)
- Alcoholic liver disease (map04936)
- Pathogenic Escherichia coli infection (map05130)
- Shigellosis (map05131)
- Salmonella infection (map05132)
- Pertussis (map05133)
- Yersinia infection (map05135)
- Leishmaniasis (map05140)
- Chagas disease (map05142)
- Toxoplasmosis (map05145)
- Tuberculosis (map05152)
- Hepatitis C (map05160)
- Hepatitis B (map05161)
- Measles (map05162)
- Herpes simplex virus 1 infection (map05168)
- Epstein-Barr virus infection (map05169)
- Human immunodeficiency virus 1 infection (map05170)
- Coronavirus disease - COVID-19 (map05171)
- Pathways in cancer (map05200)
- Small cell lung cancer (map05222)
- PD-L1 expression and PD-1 checkpoint pathway in cancer (map05235)
- Lipid and atherosclerosis (map05417)

## Functional classification
- KEGG Orthology (KO) > Brite Hierarchies > Protein families: genetic information processing > Membrane trafficking
- KEGG Orthology (KO) > Brite Hierarchies > Protein families: genetic information processing > Ubiquitin system
- Enzymes > 2. Transferases > 2.3  Acyltransferases > 2.3.2  Aminoacyltransferases > 2.3.2.27  RING-type E3 ubiquitin transferase
- Membrane trafficking > Endocytosis > Clathrin-mediated endocytosis > Ubiquitin E3 ligases
- Ubiquitin system > Ubiquitin ligases (E3) > Single Ring-finger type E3 > TRAF proteins

## Genes in model organisms
- Homo sapiens (human): TRAF6
- Mus musculus (house mouse): Traf6
- Drosophila melanogaster (fruit fly): Traf6
- Rattus norvegicus (rat): Traf6
- Danio rerio (zebrafish): traf6

## References
- Yang WL et al. The E3 ligase TRAF6 regulates Akt ubiquitination and activation. Science 325:1134-8 (2009) doi:10.1126/science.1175065
- Cao Z et al. TRAF6 is a signal transducer for interleukin-1. Nature 383:443-6 (1996) PMID:8837778
